nolc1 (ZFIN:ZDB-GENE-030131-6349)
Organism: Danio rerio
Type: Gene Ontology causal activity model

Annotated activities:
- nolc1 acts causally upstream of or within cranial skeletal system development [PMID 30849304]
- nolc1 acts causally upstream of or within embryonic cranial skeleton morphogenesis [PMID 22295061]